Compound: muco-Inositol
KEGG compound C06152

Properties
- Formula: C6H12O6
- Exact mass: 180.0634
- Mol weight: 180.1559

Cross-references
- CAS: 488-55-1
- PubChem: 8408
- ChEBI: 27987
- NIKKAJI: J101.892B
